FLRT1 (fibronectin leucine rich transmembrane protein 1)
Signalling relations curated in SPIKE. Organism: Homo sapiens.

Interacts with: FLRT2 [PMID 16440004]